MNXR163327: Igg hc

Reaction: 900 GDP [side 1] + 451 diphosphate [side 1] + Igg hc [side 2] + ADP [side 1] + 451 AMP [side 1] + 901 phosphate [side 1] = 900 GTP [side 1] + 18 L-alanine [side 1] + 38 L-leucine [side 1] + 7 L-histidine [side 1] + 18 L-asparagine [side 1] + 34 L-proline [side 1] + 28 L-lysine [side 1] + 18 L-aspartate [side 1] + 34 L-threonine [side 1] + 48 L-valine [side 1] + 32 glycine [side 1] + 16 L-glutamine [side 1] + 452 ATP [side 1] + 8 L-isoleucine [side 1] + 58 L-serine [side 1] + 11 L-cysteine [side 1] + 6 L-methionine [side 1] + 15 L-arginine [side 1] + 24 L-glutamate [side 1] + 9 L-tryptophan [side 1] + 19 L-phenylalanine [side 1] + 21 L-tyrosine [side 1] + 901 H2O [side 1]
Not balanced or not checked. Transport between compartments.

The same reaction in each source database:
- BiGG igg_hc_1 (Igg hc): ADP C10H12N5O10P2 [cytosol] + 451 AMP C10H12N5O7P [cytosol] + 900 GDP C10H12N5O11P2 [cytosol] + 901 H+ [cytosol] + 901 Phosphate [cytosol] + 451 Diphosphate [cytosol] + Igg hc[r] [endoplasmic reticulum] = 18 L-Alanine [cytosol] + 15 L-Arginine [cytosol] + 18 L-Asparagine [cytosol] + 18 L-Aspartate [cytosol] + 452 ATP C10H12N5O13P3 [cytosol] + 11 L-Cysteine [cytosol] + 16 L-Glutamine [cytosol] + 24 L-Glutamate [cytosol] + 32 Glycine [cytosol] + 900 GTP C10H12N5O14P3 [cytosol] + 901 H2O H2O [cytosol] + 7 L-Histidine [cytosol] + 8 L-Isoleucine [cytosol] + 38 L-Leucine [cytosol] + 28 L-Lysine [cytosol] + 6 L-Methionine [cytosol] + 19 L-Phenylalanine [cytosol] + 34 L-Proline [cytosol] + 58 L-Serine [cytosol] + 34 L-Threonine [cytosol] + 9 L-Tryptophan [cytosol] + 21 L-Tyrosine [cytosol] + 48 L-Valine [cytosol]
